Evolution of Our Understanding of XIAP Deficiency
Evolution of Our Understanding of XIAP Deficiency. Anne C. A. Mudde, et al. Front Pediatr. 2021;9:660520. PMC8247594, F2

XIAP's protein domains and their individual specific protein interactions and functions. Well-known is that XIAP's BIR2 and 3 domains directly inhibit caspase-3, −7 and −9 (, –). BIR1 has been isolated as the BCL10-binding region within XIAP. This interaction plays a role in the Dectin-1 signalling pathway (). Furthermore, BIR1 recruits the TAB1/TAK1 complex, which is essential for activation of the NF-κB and MAPK pathways (–). BIR2 interacts with RIPK2, which forms a necessary step in the NOD1/2 signalling pathways leading to NF-κB and MAPK activation (, , ). The UBA domain is able to directly bind polyubiquitin chains and is required for activation of NF-κB, likely via its binding to polyubiquitinated NEMO (). The C-terminal RING finger domain of XIAP has E3 ubiquitin ligase function, enabling XIAP to target proteins for proteasomal degradation or alter protein function (). For example, the ubiquitin ligase activity of XIAP is critical for NOD2 mediated activation of NF-κB, via the polyubiquitination of RIKP2 (). Created with BioRender.com.

Text mining of the figure suggests these Homo sapiens genes: TAB1, BCL10, RIPK2
Text mining of the figure suggests these Mus musculus genes: Tab1, Bcl10, Ripk2
